MF 592
organism not stated, Comparative Toxicogenomics Database, MeSH C557885

Interactions in context:
- MF 592 binds to and results in decreased activity of PTGER4 protein (PMID 21215624)
